Isoflurophate
Sus scrofa, Comparative Toxicogenomics Database, MeSH D007531

Isoflurophate results in decreased activity of protein:
- APEH (PMID 10953051)
- BCHE (PMID 4631366)
